Pathway figure: Cross-utilization of Beta-galactosides and cellobiose in Geobacillus stearothermophilus
Paper: Cross-utilization of β-galactosides and cellobiose in Geobacillus stearothermophilus. Smadar Shulami, et al. J Biol Chem. 2020 Jul 31;295(31):10766-10780. PMC7397113, F8

Caption: Proposed pathways for the utilization of galactan, galactose, cellobiose, and β-galactosides in G. stearothermophilus T-1. The extracellular β-1,4-galactanase Gan53A cleaves galactan and generates short galacto-oligosaccharides that enter the cell via a specific ABC transport system (GanEFG) and are further degraded by the intracellular β-galactosidase Gan42B into galactose (). Galactose is metabolized via the Leloir pathway involving the galKETR operon encoding for galactokinase (galK), UDP-glucose 4-epimerase (galE), galactose-1-phosphate uridyltransferase (galT), and a transcriptional regulator (galR). Extracellular galactose binds the high-affinity sugar-binding protein GalP, which presents the sugar to the sensor histidine kinase (GalS). GalS phosphorylates the response regulator (GalT2), which in turn binds to the galE2 promoter and activates the expression of the ABC transport system for galactose (GalE2F2G2). In addition, galactose can be imported by a specific PTS for galactose (PtsABC). Inside the cell, the phosphorylated galactose (galactose 6-phosphate) is further metabolized via the tagatose 6-phosphate pathway to dihydroxyacetone phosphate and glyceraldehyde 3-phosphate or, alternatively, hydrolyzed by a phosphatase to galactose and Pi. Strain T-1 encodes for homologous tagatose pathway genes, including galactose-6-phosphate isomerase (galA), tagatose-6P kinase (galB), and tagatose 1,6-bisphosphate aldolase (galC). Cellobiose is imported to the cell by a dedicated PTS (celBCD) and is further hydrolyzed inside the cell by 6-phospho-β-glucosidase (Cel1A) to glucose 6-phosphate and glucose. Other galacto-moiety disaccharides, including lactose and galactosyl-glycerol, can be also imported by the PTS for cellobiose. Lactose and galactosyl-glycerol are further hydrolyzed by Gan1D to galactose 6-phosphate and glucose or glycerol, respectively. The letter P on the genetic map indicates proposed promoter sites, and Ω indicates the position of hypothetical ρ-independent transcription termination sites.
